aspartate/glutamate/glutamine transport system permease protein
KEGG ortholog K10040
Symbol: peb1B, glnP, glnM

## Pathways
  ABC transporters (map02010)

## Functional classification
  KEGG Orthology (KO) > Brite Hierarchies > Protein families: signaling and cellular processes > Transporters
  Transporters > ABC transporters, prokaryotic type > Phosphate and amino acid transporters > Aspartate/glutamate/glutamine transporter

## Genes in model organisms
  Bacillus subtilis subsp. subtilis 168: glnM, glnP

## Cross-references
  COG: COG0765
  TC: 3.A.1.3.16

## References
  Pei Z and Blaser MJ. PEB1, the major cell-binding factor of Campylobacter jejuni, is a homolog of the binding component in gram-negative nutrient transport systems. J Biol Chem 268:18717-25 (1993) PMID:8360165
  Leon-Kempis Mdel R et al. The Campylobacter jejuni PEB1a adhesin is an aspartate/glutamate-binding protein of an ABC transporter essential for microaerobic growth on dicarboxylic amino acids. Mol Microbiol 60:1262-75 (2006) doi:10.1111/j.1365-2958.2006.05168.x
